# BkdR regulon

Organism: Bacillus amyloliquefaciens FZB42
Source: RegPrecise 3
Regulator type: Transcription factor
Regulation mode: activator
Size: 8 genes in 2 operons
Method: comparative genomics reconstruction; positions are relative to the first gene's start codon

Regulated operons:
Operon ptb-bcd-buk-lpdV-bkdAA-bkdAB-bkdB
  Site: TGCAATAAATTGCA at -130 (score 5.8)
  ptb (RBAM_022370): Phosphate butyryltransferase (EC 2.3.1.19)
  bcd (RBAM_022360): Leucine dehydrogenase (EC 1.4.1.9)
  buk (RBAM_022350): Butyrate kinase (EC 2.7.2.7)
  lpdV (RBAM_022340): Branched-chain alpha-keto acid dehydrogenase E3 subunit (dihydrolipoamide dehydrogenase)
  bkdAA (RBAM_022330): Branched-chain alpha-keto acid dehydrogenase E1 subunit (2-oxoisovalerate dehydrogenase alpha subunit)
  bkdAB (RBAM_022320): Branched-chain alpha-keto acid dehydrogenase E1 subunit (2-oxoisovalerate dehydrogenase beta subunit)
  bkdB (RBAM_022310): Branched-chain alpha-keto acid dehydrogenase E2 subunit (lipoamide acyltransferase)
Operon bkdR
  Sites: TGCAAATTATTGCA at -61 (score 5.6); TGCAAATTTTTTCA at -31 (score 4.7)
  bkdR (RBAM_022380): Transcriptional regulator of isoleucine and valine utilization, Fis family

Biological process: Branched-chain amino acid degradation
Regulator family: Fis
Regulator locus tag: RBAM_022380
Regulog: BkdR - Bacillales
